Curated chemical-gene interactions, Comparative Toxicogenomics Database
Organism: Sus scrofa

The compound results in increased expression of mRNA:
- ASF1A, ASF1B, DNMT1, DNMT3A (PMID 39127149)

The compound results in decreased expression of protein:
- H2AX (PMID 39127149)

The compound results in increased expression of protein:
- SETD2 (PMID 39127149)

Interactions in context:
- the compound inhibits the reaction [monobutyl phthalate results in increased expression of AIFM1 mRNA] (PMID 35839969)
- the compound inhibits the reaction [monobutyl phthalate results in increased expression of BAX mRNA] (PMID 35839969)
- the compound inhibits the reaction [monobutyl phthalate results in increased expression of and results in increased activity of CASP3 protein] (PMID 35839969)
- the compound inhibits the reaction [monobutyl phthalate results in increased expression of CASP3 mRNA] (PMID 35839969)
- the compound inhibits the reaction [monobutyl phthalate results in decreased expression of CAT mRNA] (PMID 35839969)
- the compound inhibits the reaction [monobutyl phthalate results in decreased expression of CDC26 mRNA] (PMID 35839969)
- [Folic Acid co-treated with the compound] results in decreased expression of CSF2 mRNA (PMID 14662146)
- the compound inhibits the reaction [monobutyl phthalate results in decreased expression of DNMT1 mRNA] (PMID 39127149)
- the compound inhibits the reaction [monobutyl phthalate results in increased expression of H2AX protein] (PMID 39127149)
- the compound inhibits the reaction [monobutyl phthalate results in decreased expression of MFN1 mRNA] (PMID 35839969)
- the compound inhibits the reaction [monobutyl phthalate results in decreased expression of MFN1 protein] (PMID 35839969)
- the compound inhibits the reaction [monobutyl phthalate results in decreased expression of MFN2 mRNA] (PMID 35839969)
- the compound inhibits the reaction [monobutyl phthalate results in decreased expression of MFN2 protein] (PMID 35839969)
- the compound promotes the reaction [monobutyl phthalate results in decreased expression of POU5F1 mRNA] (PMID 39127149)
- [Folic Acid co-treated with the compound] results in decreased expression of PTGS1 (PMID 14662146)
- [Folic Acid co-treated with the compound] results in increased expression of PTGS2 (PMID 14662146)
- the compound inhibits the reaction [monobutyl phthalate results in decreased expression of SETD2 protein] (PMID 39127149)
- the compound inhibits the reaction [monobutyl phthalate results in increased expression of TUBA1B mRNA] (PMID 35839969)

Effects on cell and tissue processes:
- the compound inhibits the reaction [monobutyl phthalate results in increased apoptotic process], in Embryo, Mammalian, Blastocyst (PMID 39127149)
- [the compound inhibits the reaction [monobutyl phthalate results in decreased embryonic cleavage]] which results in decreased blastocyst development, in Oocytes (PMID 39127149)
- [the compound results in increased embryonic cleavage] which results in increased blastocyst development, in Oocytes (PMID 39127149)
- the compound inhibits the reaction [monobutyl phthalate results in decreased calcium ion homeostasis], in Oocytes (PMID 35839969)
- the compound inhibits the reaction [monobutyl phthalate results in decreased embryonic cleavage], in Oocytes (PMID 39127149)
- the compound results in increased embryonic cleavage, in Oocytes (PMID 39127149)
- the compound inhibits the reaction [[monobutyl phthalate affects female meiosis II] which results in decreased meiotic metaphase II], in Oocytes (PMID 39127149)
- the compound inhibits the reaction [monobutyl phthalate results in decreased histone H3-K36 trimethylation], in Oocytes (PMID 39127149)
- the compound results in increased histone H3-K36 trimethylation, in Oocytes (PMID 39127149)
- the compound inhibits the reaction [[monobutyl phthalate affects meiosis II cell cycle process] which results in decreased meiotic metaphase II], in Oocytes (PMID 39127149)
- [Bungarotoxins affects metabolic process] which results in decreased abundance of the compound, in Serum (PMID 34343594)
- the compound inhibits the reaction [monobutyl phthalate results in increased negative regulation of cumulus cell differentiation], in Oocytes (PMID 35839969)
- the compound inhibits the reaction [monobutyl phthalate results in increased negative regulation of glutathione biosynthetic process], in Oocytes (PMID 35839969)
- the compound inhibits the reaction [monobutyl phthalate results in increased negative regulation of mitochondrial membrane potential], in Oocytes (PMID 35839969)
- the compound inhibits the reaction [monobutyl phthalate results in decreased oocyte maturation], in Oocytes (PMID 39127149)
- the compound results in increased oocyte maturation, in Oocytes (PMID 39127149)
- the compound inhibits the reaction [monobutyl phthalate results in decreased polar body extrusion after meiotic divisions], in Oocytes (PMID 35839969)
- the compound inhibits the reaction [monobutyl phthalate results in increased positive regulation of apoptotic process], in Oocytes (PMID 35839969)
- the compound inhibits the reaction [monobutyl phthalate results in increased positive regulation of reactive oxygen species biosynthetic process], in Oocytes (PMID 35839969)
- the compound inhibits the reaction [monobutyl phthalate results in decreased regulation of spindle organization], in Oocytes (PMID 35839969)

Compound: Glycine (MeSH D005998)
